Relations of Homo sapiens GPR152 in Comparative Toxicogenomics Database, through Pathway Commons

GPR152 is affected by Resveratrol [PMID 23557933]; benzo[a]pyrene [PMID 27901495]; valproic acid [PMID 29154799].